Left side:
- 2-(9Z-octadecenoyl)-sn-glycero-3-phosphoethanolamine [2-oleoyl-sn-glycero-3-phosphoethanolamine zwitterion]: CHEBI:76088; formula C23H46NO7P, charge 0; SMILES CCCCCCCC/C=C\CCCCCCCC(=O)O[C@H](CO)COP(=O)([O-])OCC[NH3+]
- hexadecanoyl-CoA [palmitoyl-CoA(4−)]: CHEBI:57379; formula C37H62N7O17P3S, charge -4; SMILES CCCCCCCCCCCCCCCC(=O)SCCNC(=O)CCNC(=O)[C@H](O)C(C)(C)COP(=O)([O-])OP(=O)([O-])OC[C@H]1O[C@@H](n2cnc3c(N)ncnc32)[C@H](O)[C@@H]1OP(=O)([O-])[O-]
Right side:
- 1-hexadecanoyl-2-(9Z-octadecenoyl)-sn-glycero-3-phosphoethanolamine [1-hexadecanoyl-2-(9Z-octadecenoyl)-sn-glycero-3-phosphoethanolamine zwitterion]: CHEBI:73007; formula C39H76NO8P, charge 0; SMILES CCCCCCCC/C=C\CCCCCCCC(=O)O[C@H](COC(=O)CCCCCCCCCCCCCCC)COP(=O)([O-])OCC[NH3+]
- CoA [coenzyme A(4−)]: CHEBI:57287; formula C21H32N7O16P3S, charge -4; SMILES CC(C)(COP(=O)([O-])OP(=O)([O-])OC[C@H]1O[C@@H](n2cnc3c(N)ncnc32)[C@H](O)[C@@H]1OP(=O)([O-])[O-])[C@@H](O)C(=O)NCCC(=O)NCCS
Reaction SMILES (left to right): CCCCCCCC/C=C\CCCCCCCC(=O)O[C@H](CO)COP(=O)([O-])OCC[NH3+].CCCCCCCCCCCCCCCC(=O)SCCNC(=O)CCNC(=O)[C@H](O)C(C)(C)COP(=O)([O-])OP(=O)([O-])OC[C@H]1O[C@@H](N2C=NC3=C2N=CN=C3N)[C@H](O)[C@@H]1OP(=O)([O-])[O-]>>[H][C@@](COC(=O)CCCCCCCCCCCCCCC)(COP(=O)([O-])OCC[NH3+])OC(=O)CCCCCCC/C=C\CCCCCCCC.CC(C)(COP(=O)([O-])OP(=O)([O-])OC[C@H]1O[C@@H](N2C=NC3=C2N=CN=C3N)[C@H](O)[C@@H]1OP(=O)([O-])[O-])[C@@H](O)C(=O)NCCC(=O)NCCS
Status: approved, chemically balanced.

Enzymes curated in Swiss-Prot (2 proteins, 2 organisms):
- Homo sapiens (Human): LPGAT1, Acyl-CoA:lysophosphatidylglycerol acyltransferase 1 (Q92604; physiological direction left-to-right; experimental; PMID:36049524)
- Mus musculus (Mouse): Lpgat1, Acyl-CoA:lysophosphatidylglycerol acyltransferase 1 (Q91YX5; physiological direction left-to-right; experimental; PMID:35131264, PMID:36049524)

Literature: PMID:36049524, PMID:35131264

These participants make up RHEA:70591: 2-(9Z-octadecenoyl)-sn-glycero-3-phosphoethanolamine + hexadecanoyl-CoA = 1-hexadecanoyl-2-(9Z-octadecenoyl)-sn-glycero-3-phosphoethanolamine + CoA
Specific form of: a 2-acyl-sn-glycero-3-phosphoethanolamine + hexadecanoyl-CoA = 1-hexadecanoyl-2-acyl-sn-glycero-3-phosphoethanolamine + CoA (RHEA:70595)
